HLA-DPA1: pathway-derived functional interactions
Reactome functional interaction network. Organism: Homo sapiens.

HLA-DPA1 acts on [catalysis, same complex, shared input] ZAP70.
HLA-DPA1 acts on [catalysis] GRAP2, LAT, LCP2, PLCG1, PRKCQ.
HLA-DPA1 acts on and is acted on by [catalysis, same complex, shared input] CD247, CD3D, CD3E, CD3G, CD4, HLA-DPB1, HLA-DQB1, HLA-DQB2, HLA-DRB1, HLA-DRB3, HLA-DRB4, HLA-DRB5, LCK, TRAC, TRAV19, TRAV29DV5, TRAV8-4, TRBC1, TRBV12-3, TRBV7-9.
HLA-DPA1 acts on and is acted on by [catalysis, shared input] HLA-DQA1, HLA-DQA2, HLA-DRA.
HLA-DPA1 is acted on by [catalysis, same complex, shared input] DNM2.
HLA-DPA1 is acted on by [catalysis] CD274, CSK, CTSD, CTSF, CTSL, CTSS, CTSV, LGMN, PAG1, PDCD1, PDCD1LG2, PTPN11, PTPN22, PTPN6.
HLA-DPA1 is functionally linked, without direction, to [catalysis, inhibition] PTPRC, PTPRJ.
HLA-DPA1 is functionally linked, without direction, to [same complex, shared input] AP1B1, AP1G1, AP1M1, AP1M2, AP1S1, AP1S2, AP1S3, AP2A1, AP2A2, AP2B1, AP2M1, AP2S1, ARF1, CANX, CD74, CLTA, CLTC, HLA-DMA, HLA-DMB, HLA-DOA, HLA-DOB, LAG3, SAR1B, SEC13, SEC23A, SEC24A, SEC24B, SEC24C, SEC24D, SEC31A, SH3GL2.
HLA-DPA1 is functionally linked, without direction, to [shared input] ACTR10, ACTR1A, ACTR1B, CAPZA1, CAPZA2, CAPZA3, CAPZB, CENPE, DCTN1, DCTN2, DCTN3, DCTN4, DCTN5, DCTN6, DYNC1H1, DYNC1I1, DYNC1I2, DYNC1LI1, DYNC1LI2, DYNLL1, DYNLL2, KIF11, KIF15, KIF18A, KIF22, KIF23, KIF26A, KIF2A, KIF2B, KIF2C, KIF3A, KIF3B, KIF3C, KIF4A, KIF4B, KIF5A, KIFAP3, KLC1, KLC2, OSBPL1A, RAB7A, RACGAP1, RILP, SPTBN2.
HLA-DPA1 is inhibited by (-) [inhibition] CD101.